Ortholog: exopolysaccharide biosynthesis glycosyltransferase PssH
KEGG ortholog K25910
Symbol: pssH

## Pathways
  Exopolysaccharide biosynthesis (map00543)

## Cross-references
  COG: COG0463
  CAZy: GT2

## References
  Marczak M et al. PssJ Is a Terminal Galactosyltransferase Involved in the Assembly of the Exopolysaccharide Subunit in Rhizobium Leguminosarum bv. Trifolii. Int J Mol Sci 21:E7764 (2020) doi:10.3390/ijms21207764
